Data on one enzyme class from the literature (BRENDA)
Reaction: a (9Z)-hexadec-9-enoyl-[acyl-carrier protein] + Kdo2-lipid IVA = (9Z)-hexadec-9-enoyl-Kdo2-lipid IVA + an [acyl-carrier protein]

Natural substrates and products:
- a palmitoleoyl-[acyl-carrier protein] + (3-deoxy-alpha-D-manno-oct-2-ulopyranosylonate)-(2->4)-(3-deoxy-alpha-D-manno-oct-2-ulopyranosylonate)-(2->6)-2-deoxy-2-[[(3R)-3-hydroxytetradecanoyl]amino]-3-O-[(3R)-3-hydroxytetradecanoyl]-4-O-phosphono-beta-D-glucopyranosyl-(1->6)-2-deoxy-3-O-[(3R)-3-hydroxytetradecanoyl]-2-[[(3R)-3-hydroxytetradecanoyl]amino]-1-O-phosphono-alpha-D-glucopyranose -> (3-deoxy-alpha-D-manno-oct-2-ulopyranosylonate)-(2->4)-(3-deoxy-alpha-D-manno-oct-2-ulopyranosylonate)-(2->6)-2-deoxy-2-[[(3R)-3-((9Z)-hexadec-9-enoyloxy)tetradecanoyl]amino]-3-O-[(3R)-3-hydroxytetradecanoyl]-4-O-phosphono-beta-D-glucopyranosyl-(1->6)-2-deoxy-3-O-[(3R)-3-hydroxytetradecanoyl]-2-[[(3R)-3-hydroxytetradecanoyl]amino]-1-O-phosphono-alpha-D-glucopyranose + an [acyl-carrier protein] (the enzyme is involved in the formation of a cold-adapted lipid A. It transfers palmitoleate from palmitoleoyl-[acyl-carrier protein] to Kdo2-lipid IVA, which is also the acceptor for the lpxL-encoded lauroyl transferase. Palmitoleate is not present in lipid A isolated from Escherichia coli grown at 30°C or higher, but it comprises about 11% of the fatty acyl chains of lipid A in cells grown at 12°C. The appearance of palmitoleate at 12°C is accompanied by a decline in laurate from 18% to 5.5%. The palmitoleoyl transferase is induced more than 30fold upon cold shock. The replacement of laurate with palmitoleate in lipid A may reflect the desirability of maintaining the optimal outer membrane fluidity at 12°C); Escherichia coli [Carty 1999]
- a palmitoleoyl-[acyl-carrier protein] + alpha-Kdo-(2->4)-alpha-Kdo-(2->6)-lipid IVA -> alpha-Kdo-(2->4)-alpha-Kdo-(2->6)-(palmitoleoyl)-lipid IVA + a [acyl-carrier protein] (Kdo i.e. 3-deoxy-D-manno-octulosonic acid. The enzyme is involved in lipid A acylation at low temperatures (21°C)); Yersinia enterocolitica, Yersinia enterocolitica 8081 serotype O:8 [Pérez-Gutiérrez 2010]

Substrates and products:
- LpxP can transfer either a C16:1 or a C14:0 secondary acyl chain to the 2'-position of lipid A; Cronobacter sakazakii, Cronobacter sakazakii ATCC BAA-894 [Cai 2013]
- a myristoyl-[acyl-carrier protein] + (3-deoxy-alpha-D-manno-oct-2-ulopyranosylonate)-(2->4)-(3-deoxy-alpha-D-manno-oct-2-ulopyranosylonate)-(2->6)-2-deoxy-2-[[(3R)-3-hydroxytetradecanoyl]amino]-3-O-[(3R)-3-hydroxytetradecanoyl]-4-O-phosphono-beta-D-glucopyranosyl-(1->6)-2-deoxy-3-O-[(3R)-3-hydroxytetradecanoyl]-2-[[(3R)-3-hydroxytetradecanoyl]amino]-1-O-phosphono-alpha-D-glucopyranose -> (3-deoxy-alpha-D-manno-oct-2-ulopyranosylonate)-(2->4)-(3-deoxy-alpha-D-manno-oct-2-ulopyranosylonate)-(2->6)-2-deoxy-2-[[(3R)-3-(myristoyloxy)tetradecanoyl]amino]-3-O-[(3R)-3-hydroxytetradecanoyl]-4-O-phosphono-beta-D-glucopyranosyl-(1->6)-2-deoxy-3-O-[(3R)-3-hydroxytetradecanoyl]-2-[[(3R)-3-hydroxytetradecanoyl]amino]-1-O-phosphono-alpha-D-glucopyranose + an [acyl-carrier protein]; Cronobacter sakazakii, Cronobacter sakazakii ATCC BAA-894 [Cai 2013]
- a palmitoleoyl-[acyl-carrier protein] + (3-deoxy-alpha-D-manno-oct-2-ulopyranosylonate)-(2->4)-(3-deoxy-alpha-D-manno-oct-2-ulopyranosylonate)-(2->6)-2-deoxy-2-[[(3R)-3-hydroxytetradecanoyl]amino]-3-O-[(3R)-3-hydroxytetradecanoyl]-4-O-phosphono-beta-D-glucopyranosyl-(1->6)-2-deoxy-3-O-[(3R)-3-hydroxytetradecanoyl]-2-[[(3R)-3-hydroxytetradecanoyl]amino]-1-O-phosphono-alpha-D-glucopyranose -> (3-deoxy-alpha-D-manno-oct-2-ulopyranosylonate)-(2->4)-(3-deoxy-alpha-D-manno-oct-2-ulopyranosylonate)-(2->6)-2-deoxy-2-[[(3R)-3-((9Z)-hexadec-9-enoyloxy)tetradecanoyl]amino]-3-O-[(3R)-3-hydroxytetradecanoyl]-4-O-phosphono-beta-D-glucopyranosyl-(1->6)-2-deoxy-3-O-[(3R)-3-hydroxytetradecanoyl]-2-[[(3R)-3-hydroxytetradecanoyl]amino]-1-O-phosphono-alpha-D-glucopyranose + an [acyl-carrier protein]; Cronobacter sakazakii, Cronobacter sakazakii ATCC BAA-894 [Cai 2013]
- a palmitoleoyl-[acyl-carrier protein] + (3-deoxy-alpha-D-manno-oct-2-ulopyranosylonate)-(2->4)-(3-deoxy-alpha-D-manno-oct-2-ulopyranosylonate)-(2->6)-2-deoxy-2-[[(3R)-3-hydroxytetradecanoyl]amino]-3-O-[(3R)-3-hydroxytetradecanoyl]-4-O-phosphono-beta-D-glucopyranosyl-(1->6)-2-deoxy-3-O-[(3R)-3-hydroxytetradecanoyl]-2-[[(3R)-3-hydroxytetradecanoyl]amino]-1-O-phosphono-alpha-D-glucopyranose -> (3-deoxy-alpha-D-manno-oct-2-ulopyranosylonate)-(2->4)-(3-deoxy-alpha-D-manno-oct-2-ulopyranosylonate)-(2->6)-2-deoxy-2-[[(3R)-3-((9Z)-hexadec-9-enoyloxy)tetradecanoyl]amino]-3-O-[(3R)-3-hydroxytetradecanoyl]-4-O-phosphono-beta-D-glucopyranosyl-(1->6)-2-deoxy-3-O-[(3R)-3-hydroxytetradecanoyl]-2-[[(3R)-3-hydroxytetradecanoyl]amino]-1-O-phosphono-alpha-D-glucopyranose + an [acyl-carrier protein] (the enzyme is highly selective for palmitoleoyl-[acyl-carrier protein]. Lauroyl-[acyl-carrier protein], myristoyl--[acyl-carrier protein], palmitoyl--[acyl-carrier protein], R-3-hydroxymyristoyl--[acyl-carrier protein], palmitoleoyl-coenzyme A, and palmitoylcoenzyme A are virtually inactive as substrates); Escherichia coli [Carty 1999]
- a palmitoleoyl-[acyl-carrier protein] + alpha-Kdo-(2->4)-alpha-Kdo-(2->6)-lipid IVA -> alpha-Kdo-(2->4)-alpha-Kdo-(2->6)-(palmitoleoyl)-lipid IVA + a [acyl-carrier protein] (Kdo i.e. 3-deoxy-D-manno-octulosonic acid); Yersinia enterocolitica, Yersinia enterocolitica 8081 serotype O:8 [Pérez-Gutiérrez 2010]

Function:
- malfunction (constructed a chromosomal insertion mutation in lpxP, the structural gene for the transferase. Membranes from the lpxP mutant MKV11 grown at 12 °C lack the cold-induced palmitoleoyltransferase present in membranes of cold-shocked wild type cells but retain normal levels of the constitutive lauroyltransferase encoded by lpxL. When examined by mass spectrometry, about two-thirds of the lipid A molecules isolated from wild type Escherichia coli grown at 12 °C contain palmitoleate in place of laurate, whereas the lipid A of cold-adapted mutant MKV11 contain only laurate in amounts comparable with those seen in wild type cells grown at 30°C or above. To probe the integrity of the outer membrane, MKV11 and an isogenic wild type strain are grown at 30 or 12°C and then tested for their susceptibility to antibiotics. MKV11 exhibits a 10fold increase in sensitivity to rifampicin and vancomycin at 12°C compared with wild type cells but shows identical resistance when grown at 30°C. It is suggested that the palmitoleoyltransferase may confer a selective advantage upon Escherichia coli cells growing at lower temperatures by making the outer membrane a more effective barrier to harmful chemicals); Escherichia coli [Vorachek-Warren 2002a]
- malfunction (growth at 17°C is strongly reduced); Legionella pneumophila [Söderberg 2009]
- malfunction (strains lacking lpxP fail to incorporate palmitoleate into their lipid A at 12°C but make normal amounts of hexa-acylated lipid A and are viable. MKV15, an Eschertichia coli lpxL lpxM lpxP triple mutant, that grows slowly on minimal medium at all temperatures but not on nutrient broth at any temperature. MKV15 synthesizes a lipid A molecule containing only the four primary (R)-3-hydroxymyristoyl chains. The outer membrane localization and content of lipid A are nearly normal in MKV15, as is the glycerophospholipid and membrane protein composition. However, the rate at which the tetra-acylated lipid A of MKV15 is exported to the outer membrane is reduced compared with wild type. The integrity of the outer membrane of MKV15 is compromised, as judged by antibiotic hypersensitivity, and MKV15 undergoes lysis following centrifugation. MKV15 may prove useful as a host strain for expressing late acyltransferase genes from other Gram-negative bacteria, facilitating the re-engineering of lipid A structure in living cells and the design of novel vaccines); Escherichia coli [Vorachek-Warren 2002b]
- malfunction (the flagellar regulon is downregulated in lpxP mutants, with a concomitant decrease in motility and downregulation of yplA expression); Yersinia enterocolitica [Pérez-Gutiérrez 2010]
- physiological function (the enzyme is involved in lipid A acylation at low temperatures (21°C). The levels of expression of lpxP is higher at 21°C than at 37°C); Yersinia enterocolitica [Pérez-Gutiérrez 2010]
- physiological function (the enzyme is involved in lipid synthesis at lower temperatures); Legionella pneumophila [Söderberg 2009]
- physiological function (the enzyme is involved in the formation of a cold-adapted lipid A. It transfers palmitoleate from palmitoleoyl-[acyl-carrier protein] to Kdo2-lipid IVA, which is also the acceptor for the lpxL-encoded lauroyl transferase. Palmitoleate is not present in lipid A isolated from Escherichia coli grown at 30°C or higher, but it comprises about 11% of the fatty acyl chains of lipid A in cells grown at 12 °C. The appearance of palmitoleate at 12°C is accompanied by a decline in laurate from 18% to 5.5%. The palmitoleoyl transferase is induced more than 30fold upon cold shock. The replacement of laurate with palmitoleate in lipid A may reflect the desirability of maintaining the optimal outer membrane fluidity at 12°C); Escherichia coli [Carty 1999]
- physiological function lipid A structures of lpxM and lpxP mutants lack the secondary lauroyl 12:0 group (R3'') or palmitoleoyl 16:1 group (R2''), respectively, and thus both represent a pentaacyl lipid A. Lipid A of Yersinia pestis lpxM/lpxP double mutant lacks both secondary acyl groups, 12:0 and 16:1, and is thus represented by the tetraacyl form. The absence of at least one acyl group is crucial for binding of lipopolysaccharide to toll-like receptor TLR4. Lipopolysaccharide from lpxM and and lpxP mutants induces TNF production at approximately the same level, the former being a slightly stronger activator than the latter Yersinia pestis; Yersinia pestis [Korneev 2014]

Expression:
- up-regulated (the elevated specific activity of the palmitoleoyl transferase under conditions of cold shock is attributed to greatly increased levels of lpxP mRNA. Induced more than 30fold upon cold shock, as judged by assaying extracts of cells shifted to 12°C. The induced activity is maximal after 2 h of cold shock, and then gradually declines but does not disappear); Escherichia coli [Carty 1999]
- up-regulated (the level of expression of lpxP is higher at 21°C than at 37°C); Yersinia enterocolitica [Pérez-Gutiérrez 2010]

pH optimum:
- 7.5 (assay at); Escherichia coli [Carty 1999]

Temperature optimum:
- 12 °C (assay at); Escherichia coli [Carty 1999]

Cloning:
- expression in Escherichia coli; Cronobacter sakazakii [Cai 2013]

Enzyme: EC 2.3.1.242: Kdo2-lipid IVA palmitoleoyltransferase.
Class: Transferases > Acyltransferases > Transferring groups other than aminoacyl groups
Synonyms: cold-induced palmitoleoyl transferase, ESA02951, Lipid A biosynthesis palmitoleoyltransferase, LpxP, palmitoleoyl-acyl carrier protein-dependent acyltransferase
BRENDA pathways: lipid A biosynthesis
MetaCyc pathways: superpathway of (Kdo)2-lipid A biosynthesis
Protein:
- Yersinia enterocolitica, Yersinia enterocolitica 8081 serotype O:8, Yersinia pestis, Yersinia pestis KM260 [Pérez-Gutiérrez 2010, Korneev 2014]
- lpxP (A7MEL3); Cronobacter sakazakii, Cronobacter sakazakii ATCC BAA-894 [Cai 2013]
- lpxP (P0ACV2); Escherichia coli [Carty 1999, Vorachek-Warren 2002a, Vorachek-Warren 2002b]
- waaM (Q5ZYK9); Legionella pneumophila [Söderberg 2009]
Names used:
- cold-induced palmitoleoyl transferase; Escherichia coli [Carty 1999]
- ESA02951; Cronobacter sakazakii [Cai 2013]
- Lipid A biosynthesis palmitoleoyltransferase; Cronobacter sakazakii [Cai 2013]
- LpxP; Legionella pneumophila, Yersinia enterocolitica, Escherichia coli, Cronobacter sakazakii [Söderberg 2009, Pérez-Gutiérrez 2010, Carty 1999, Cai 2013]
- palmitoleoyl-acyl carrier protein-dependent acyltransferase; Escherichia coli [Carty 1999]

References:
[Söderberg 2009] Söderberg, M.A.; Cianciotto, N.P. Mediators of lipid A modification, RNA degradation, and central intermediary metabolism facilitate the growth of Legionella pneumophila at low temperatures (2009), Curr. Microbiol., 60, 59-65.
[Pérez-Gutiérrez 2010] Pérez-Gutiérrez, C.; Llobet, E.; Llompart, C.M.; Reinés, M.; Bengoechea, J.A. Role of lipid A acylation in Yersinia enterocolitica virulence (2010), Infect. Immun., 78, 2768-2781.
[Carty 1999] Carty, S.M.; Sreekumar, K.R.; Raetz, C.R. Effect of cold shock on lipid A biosynthesis in Escherichia coli. Induction At 12 degrees C of an acyltransferase specific for palmitoleoyl-acyl carrier protein (1999), J. Biol. Chem., 274, 9677-9685.
[Vorachek-Warren 2002a] Vorachek-Warren, M.K.; Carty, S.M.; Lin, S.; Cotter, R.J.; Raetz, C.R. An Escherichia coli mutant lacking the cold shock-induced palmitoleoyltransferase of lipid A biosynthesis: absence of unsaturated acyl chains and antibiotic hypersensitivity at 12 degrees C (2002), J. Biol. Chem., 277, 14186-14193.
[Vorachek-Warren 2002b] Vorachek-Warren, M.K.; Ramirez, S.; Cotter, R.J.; Raetz, C.R. A triple mutant of Escherichia coli lacking secondary acyl chains on lipid A (2002), J. Biol. Chem., 277, 14194-14205.
[Cai 2013] Cai, L.; Li, Y.; Tao, G.; Guo, W.; Zhang, C.; Wang, X. Identification of three genes encoding for the late acyltransferases of lipid A in Cronobacter sakazakii (2013), Mar. Drugs, 11, 377-386.
[Korneev 2014] Korneev, K.V.; Kondakova, A.N.; Arbatsky, N.P.; Novototskaya-Vlasova, K.A.; Rivkina, E.M.; Anisimov, A.P.; Kruglov, A.A.; Kuprash, D.V.; Nedospasov, S.A.; Knirel, Y.A.; Drutskaya, M.S. Distinct biological activity of lipopolysaccharides with different lipid A acylation status from mutant strains of Yersinia pestis and some members of genus Psychrobacter (2014), Biochemistry (Moscow), 79, 1333-1338.